Eif4ebp2: innate immunity interactions
Curated in InnateDB. Organism: Mus musculus.

Complex of 3 interactors (phosphorylation reaction; Eif4ebp2 as enzyme target). in-gel kinase assay, fibroblast, PMID 16798736
Eif4ebp2 interacts with Eif4e (physical association). anti bait coimmunoprecipitation, fibroblast, PMID 8939971; affinity chromatography technology, embryonic fibroblast cell line, PMID 17689282; anti bait coimmunoprecipitation, PMID 23263185